Metabolic pathway for UDP-galactose synthesis using endogenous UDP-glucose synthesis pathway [11]
Metabolic engineering of microbes for oligosaccharide and polysaccharide synthesis. Anne Ruffing, et al. Microb Cell Fact. 2006;5:25-25. PMC1544344, F3

Metabolic pathway for UDP-galactose synthesis using endogenous UDP-glucose synthesis pathway [11]. Enzymes – 1: phosphoglucose isomerase, 2: phosphoglucomutase, 3: UDP-glucose pyrophosphorylase, 4: UDP-glucose 4'-epimerase.
